# IPMK, inositol polyphosphate multikinase (Homo sapiens)

Lipid-related gene in the LIPID MAPS Proteome Database (LMP000298). Gene ID 253430. UniProt Q8NFU5.

Synonyms: -
Alternate names: inositol polyphosphate multikinase; inositol 1,3,4,6-tetrakisphosphate 5-kinase
Map Location: 10q21.1
EC Number: 2.7.1.151
Summary: This gene encodes a member of the inositol phosphokinase family. The encoded protein has 3-kinase, 5-kinase and 6-kinase activities on phosphorylated inositol substrates. The encoded protein plays an important role in the biosynthesis of inositol 1,3,4,5,6-pentakisphosphate, and has a preferred 5-kinase activity. This gene may play a role in nuclear mRNA export. Pseudogenes of this gene are located on the long arm of chromosome 13 and the short arm of chromosome 19. [provided by RefSeq, Dec 2010]
Catalytic Activity: 2 ATP + 1D-myo-inositol 1,4,5-trisphosphate = 2 ADP + 1D-myo-inositol 1,3,4,5,6-pentakisphosphate.
Function: Inositol phosphate kinase with a broad substrate specificity. Has a preference for inositol 1,4,5-trisphosphate (Ins(1,4,5)P3) and inositol 1,3,4,6-tetrakisphosphate (Ins(1,3,4,6)P4). {ECO
Similarity: Belongs to the inositol phosphokinase (IPK) family.
Subcellular Location: Nucleus .
Tissue Specificity: Ubiquitous, with the highest expression in skeletal muscle, liver, placenta, lung, peripheral blood leukocytes, kidney, spleen and colon.
BioCyc pathways: 1D-myo-inositol hexakisphosphate biosynthesis II (mammalian); D-myo-inositol (1,4,5,6)-tetrakisphosphate biosynthesis; inositol pyrophosphates biosynthesis
Reactome pathways: Synthesis of IPs in the nucleus
GO function: ATP binding (IEA); inositol-1,4,5-trisphosphate 3-kinase activity (IEA); inositol-1,4,5-trisphosphate 6-kinase activity (IEA); inositol tetrakisphosphate 3-kinase activity (IEA)
GO process: inositol phosphate biosynthetic process (IEA); inositol phosphate metabolic process (TAS); neural tube formation (IEA); small molecule metabolic process (TAS)
GO component: nucleoplasm (TAS); nucleus (IDA)
Domains: Inositol polyphosphate kinase